kelch-like protein 12
KEGG ortholog K10450
Symbol: KLHL12, C3IP1

Functional classification:
  KEGG Orthology (KO) > Brite Hierarchies > Protein families: genetic information processing > Ubiquitin system
  Ubiquitin system > Ubiquitin ligases (E3) > Multi subunit Ring-finger type E3 > Cul3 complex > Adoptor and target recognizing subunit (BTB)

Genes in model organisms:
  Homo sapiens (human): KLHL12
  Mus musculus (house mouse): Klhl12
  Rattus norvegicus (rat): Klhl12
  Danio rerio (zebrafish): 108178999, klhl12

References:
  Angers S et al. The KLHL12-Cullin-3 ubiquitin ligase negatively regulates the Wnt-beta-catenin pathway by targeting Dishevelled for degradation. Nat Cell Biol 8:348-57 (2006) PMID:16547521
  Jin L et al. Ubiquitin-dependent regulation of COPII coat size and function. Nature 482:495-500 (2012) PMID:22358839
